Left side:
- (7Z,10Z,13Z,16Z,19Z)-docosapentaenoate: CHEBI:77224; formula C22H33O2, charge -1; SMILES CC/C=C\C/C=C\C/C=C\C/C=C\C/C=C\CCCCCC(=O)[O-]
- ATP [ATP(4−)]: CHEBI:30616; formula C10H12N5O13P3, charge -4; SMILES Nc1ncnc2c1ncn2[C@@H]1O[C@H](COP(=O)([O-])OP(=O)([O-])OP(=O)([O-])[O-])[C@@H](O)[C@H]1O
- CoA [coenzyme A(4−)]: CHEBI:57287; formula C21H32N7O16P3S, charge -4; SMILES CC(C)(COP(=O)([O-])OP(=O)([O-])OC[C@H]1O[C@@H](n2cnc3c(N)ncnc32)[C@H](O)[C@@H]1OP(=O)([O-])[O-])[C@@H](O)C(=O)NCCC(=O)NCCS
Right side:
- (7Z,10Z,13Z,16Z,19Z)-docosapentaenoyl-CoA [(7Z,10Z,13Z,16Z,19Z)-docosapentaenoyl-CoA(4−)]: CHEBI:73870; formula C43H64N7O17P3S, charge -4; SMILES CC/C=C\C/C=C\C/C=C\C/C=C\C/C=C\CCCCCC(=O)SCCNC(=O)CCNC(=O)[C@H](O)C(C)(C)COP(=O)([O-])OP(=O)([O-])OC[C@H]1O[C@@H](n2cnc3c(N)ncnc32)[C@H](O)[C@@H]1OP(=O)([O-])[O-]
- AMP [adenosine 5'-monophosphate(2−)]: CHEBI:456215; formula C10H12N5O7P, charge -2; SMILES Nc1ncnc2c1ncn2[C@@H]1O[C@H](COP(=O)([O-])[O-])[C@@H](O)[C@H]1O
- diphosphate [diphosphate(3−)]: CHEBI:33019; formula HO7P2, charge -3; SMILES O=P([O-])([O-])OP(=O)([O-])O
Reaction SMILES (left to right): CC/C=C\C/C=C\C/C=C\C/C=C\C/C=C\CCCCCC(=O)[O-].NC1=NC=NC2=C1N=CN2[C@@H]1O[C@H](COP(=O)([O-])OP(=O)([O-])OP(=O)([O-])[O-])[C@@H](O)[C@H]1O.CC(C)(COP(=O)([O-])OP(=O)([O-])OC[C@H]1O[C@@H](N2C=NC3=C2N=CN=C3N)[C@H](O)[C@@H]1OP(=O)([O-])[O-])[C@@H](O)C(=O)NCCC(=O)NCCS>>CC/C=C\C/C=C\C/C=C\C/C=C\C/C=C\CCCCCC(=O)SCCNC(=O)CCNC(=O)[C@H](O)C(C)(C)COP(=O)([O-])OP(=O)([O-])OC[C@H]1O[C@@H](N2C=NC3=C2N=CN=C3N)[C@H](O)[C@@H]1OP(=O)([O-])[O-].NC1=NC=NC2=C1N=CN2[C@@H]1O[C@H](COP(=O)([O-])[O-])[C@@H](O)[C@H]1O.O=P([O-])([O-])OP(=O)([O-])O
Status: approved, chemically balanced.

Enzymes curated in Swiss-Prot (15 proteins, 6 organisms):
- Homo sapiens (Human): ACSL4, Long-chain-fatty-acid--CoA ligase 4 (O60488; physiological direction left-to-right; curator inference; PMID:31061331); ACSL3, Fatty acid CoA ligase Acsl3 (O95573; physiological direction left-to-right; by similarity); ACSBG1, Long-chain-fatty-acid--CoA ligase ACSBG1 (Q96GR2; physiological direction left-to-right; curator inference; PMID:12975357); ACSL6, Long-chain-fatty-acid--CoA ligase 6 (Q9UKU0; physiological direction left-to-right; experimental; PMID:34602568)
- Bos taurus (Bovine): ACSBG1, Long-chain-fatty-acid--CoA ligase ACSBG1 (Q2KHW5; physiological direction left-to-right; by similarity)
- Macaca fascicularis (Crab-eating macaque) (Cynomolgus monkey): ACSBG1, Long-chain-fatty-acid--CoA ligase ACSBG1 (Q4R4P9; physiological direction left-to-right; by similarity)
- Mus musculus (Mouse): Acsl6, Long-chain-fatty-acid--CoA ligase 6 (Q91WC3; physiological direction left-to-right; by similarity); Acsbg1, Long-chain-fatty-acid--CoA ligase ACSBG1 (Q99PU5; physiological direction left-to-right; by similarity); Acsl3, Fatty acid CoA ligase Acsl3 (Q9CZW4; physiological direction left-to-right; by similarity); Acsl4, Long-chain-fatty-acid--CoA ligase 4 (Q9QUJ7; physiological direction left-to-right; by similarity)
- Pongo abelii (Sumatran orangutan) (Pongo pygmaeus abelii): ACSL3, Fatty acid CoA ligase Acsl3 (Q5R668; physiological direction left-to-right; by similarity)
- Rattus norvegicus (Rat): Acsl4, Long-chain-fatty-acid--CoA ligase 4 (O35547; physiological direction left-to-right; by similarity); Acsl6, Long-chain-fatty-acid--CoA ligase 6 (P33124; physiological direction left-to-right; by similarity); Acsl3, Fatty acid CoA ligase Acsl3 (Q63151; physiological direction left-to-right; curator inference; PMID:8663269); Acsbg1, Long-chain-fatty-acid--CoA ligase ACSBG1 (Q924N5; physiological direction left-to-right; by similarity)

Literature: PMID:34602568

These participants make up RHEA:87343: (7Z,10Z,13Z,16Z,19Z)-docosapentaenoate + ATP + CoA = (7Z,10Z,13Z,16Z,19Z)-docosapentaenoyl-CoA + AMP + diphosphate
Specific form of: a long-chain fatty acid + ATP + CoA = a long-chain fatty acyl-CoA + AMP + diphosphate (RHEA:15421)
